Regulator: SWI4
Species: Saccharomyces cerevisiae S288C
Database: Saccharomyces Genome Database
Regulator gene: YER111C, SBF complex DNA-binding subunit SWI4

Activated targets (4):
- RNR1 (YER070W), ribonucleotide-diphosphate reductase subunit RNR1: mitotic G1 phase
- CLN1 (YMR199W), cyclin CLN1: mitotic G1 phase
- CDC21 (YOR074C), thymidylate synthase: mitotic G1 phase
- CLN2 (YPL256C), cyclin CLN2: mitotic G1 phase

Targets with no stated sign (1):
- HO (YDL227C), Hop: electrophoretic mobility shift assay, mitotic G1 phase
